AIRE: innate immunity interactions
Curated in InnateDB. Organism: Homo sapiens.

PLCG1 interacts with AIRE (physical association). peptide array, PMID 17474147